Reactions and enzymes of one metabolic pathway
1. (S)-4-hydroxy-2-oxohexanoate = propanal + pyruvate
   enzyme: 4-hydroxy-2-oxohexanoate aldolase (EC 4.1.3.43)
   note: natural substrates
   ids: MetaCyc RXN-12735; BRENDA BR50714
2. (S)-4-hydroxy-2-oxohexanoate + oxidized electron carrier = (3Z)-4-hydroxy-2-oxohexenoate + reduced two electron carrier
   enzyme:  (EC 1.1.99)
   note: natural substrates, generic
   ids: MetaCyc RXN-14412
3. 4-hydroxyaminotoluene = 6-amino-m-cresol
   enzyme: (hydroxyamino)benzene mutase (EC 5.4.4.1); 3-(hydroxyamino)phenol mutase (EC 5.4.4.3)
   note: natural substrates
   ids: MetaCyc RXN-8829; BRENDA BS363567
4. 4-nitrotoluene + 2 NADPH + 2 H+ = N-hydroxy-4-methylaniline + 2 NADP+ + H2O
   enzyme:  (EC 1.7.1); nitrobenzene nitroreductase (EC 1.7.1.16)
   note: natural substrates
   ids: MetaCyc RXN-8828; BRENDA BS438860
5. (4E)-2-oxo-hex-4-enoate + H2O + oxidized electron carrier = (3Z)-4-hydroxy-2-oxohexenoate + reduced two electron carrier
   enzyme:  (EC 4.2.1)
   note: natural substrates, generic
   ids: MetaCyc RXN-8842
6. 2-amino-5-methylphenol + dioxygen = H+ + (2Z,4E)-2-amino-5-methyl-muconate semialdehyde
   enzyme: 2-aminophenol 1,6-dioxygenase (EC 1.13.11.74)
   note: natural substrates
   ids: MetaCyc RXN-8832
7. (2Z,4E)-2-amino-5-methyl-muconate semialdehyde + H2O + NAD+ = H+ + (2Z,4E)-2-amino-5-methyl-muconate + NADH
   enzyme: aminomuconate-semialdehyde dehydrogenase (EC 1.2.1.32) [Homo sapiens ALDH8A1; Mus musculus Aldh8a1]
   note: natural substrates
   ids: MetaCyc RXN-8831
8. H+ + (2Z,4E)-2-amino-5-methyl-muconate + H2O = (E)-5-methyl-2-oxo-3-hex-3-enedioate + ammonium
   enzyme: 2-aminomuconate deaminase (EC 3.5.99.5)
   note: natural substrates
   ids: MetaCyc RXN-8840
9. H+ + (E)-5-methyl-2-oxo-3-hex-3-enedioate = (4E)-2-oxo-hex-4-enoate + CO2
   enzyme: 2-oxo-3-hexenedioate decarboxylase (EC 4.1.1.77)
   note: natural substrates
   ids: MetaCyc RXN-8841
Gene names in square brackets are Swiss-Prot proteins with that EC number.

Pathway: 4-nitrotoluene degradation II (MetaCyc pathway; reactions matched in BKMS-react)